gnb5a (ZFIN:ZDB-GENE-070112-342)
GO-CAM causal activity model. Organism: Danio rerio.

Annotated activities:
- gnb5a acts causally upstream of or within optokinetic behavior [genetic interaction: PMID 27523599]
- gnb5a acts causally upstream of or within swimming behavior [genetic interaction: PMID 27523599]
- gnb5a acts causally upstream of or within heart contraction [genetic interaction: PMID 27523599]